YOR300W (SGD:S000005826)
GO-CAM causal activity model. Organism: Saccharomyces cerevisiae S288C.

Annotated activities:
- YOR300W has no recorded molecular function [no data found: GO_REF:0000015]
- YOR300W acts in cellular bud site selection [high throughput mutant phenotypic: PMID 11452010]
- YOR300W acts in filamentous growth [mutant phenotype: PMID 15645503]
Other statements:
- YOR300W has no recorded location [no data found: GO_REF:0000015]